Reaction: tetramycolyl-hexaarabinoside--tdm1--tdm4--tre---Mtb (MNXM13018) + 2 H2O (WATER) = alpha,alpha-trehalose (MNXM1364185) + trehalose-dimycolate--alpha-mycolate--methoxymycolate-tdm1 (MNXM7831) + trehalose-dimycolate--alpha-mycolate--methoxymycolate-tdm4 (MNXM7833)
Not balanced or not checked.
Compounds:
- tetramycolyl-hexaarabinoside--tdm1--tdm4--tre---Mtb (MNXM13018; seedM:cpd16994)
- H2O (WATER; mnx:WATER), H2O, charge 0, SMILES [H]O[H]
- alpha,alpha-trehalose (MNXM1364185; chebi:16551), C12H22O11, charge 0, SMILES OC[C@H]1O[C@H](O[C@H]2O[C@H](CO)[C@@H](O)[C@H](O)[C@H]2O)[C@H](O)[C@@H](O)[C@@H]1O
- trehalose-dimycolate--alpha-mycolate--methoxymycolate-tdm1 (MNXM7831; seedM:cpd16978)
- trehalose-dimycolate--alpha-mycolate--methoxymycolate-tdm4 (MNXM7833; seedM:cpd16981)

The same reaction in each source database:
- ModelSEED: TRHL + trehalose-dimycolate--alpha-mycolate--methoxymycolate-tdm1 + trehalose-dimycolate--alpha-mycolate--methoxymycolate-tdm4 = 2 H2O + tetramycolyl-hexaarabinoside--tdm1--tdm4--tre---Mtb

Names: tetra-mycolyl-hexaarabinose-synthesis; TMHAS3

Source identifiers: ModelSEED rxn13539
MetaNetX MNXR137580
